# OCLN
Organism: Homo sapiens
Identifier: Q16625
Protein name: Occludin

Regulation collected from pathway and interaction resources:
1. SRC (Proto-oncogene tyrosine-protein kinase Src) activates OCLN [ACSN, KEGG, PhosphoSite, REACH, Sparser, iPTMnet; PMID 12547828, 12604349, 15782139, 16492141, 19017651, 20152177, 22315516, 9278444, 9592087, 24349408, 25377781, 28619516]
2. PRKCB (Protein kinase C beta type) activates OCLN [HPRD, PhosphoPoint, PhosphoSite, REACH, SIGNOR, Sparser, iPTMnet, phosphoELM; PMID 11502742, 19125584, 19478092, 21757728, 22438576, 27423695, 31073629, 31553086, 34200613]
3. SMAD4 (SMAD family member 4) inhibits OCLN [ACSN, HPRD; PMID 11074002, 17018611, 19597490, 20519943, 21041997, 22514743, 9389648, 15761153]
4. CSNK2A1 (Casein kinase II subunit alpha) acts on OCLN [HPRD, PhosphoSite, iPTMnet, phosphoELM; PMID 12804768, 19114660, 21536752, 21545357, 23758859]
5. CSNK1E (Casein kinase I isoform epsilon) acts on OCLN [HINT, HPRD, IntAct, Lit-BM-17, NetworKIN, SPIKE; PMID 16616143, 33961781, 25241761, 17570479]
6. ITCH (E3 ubiquitin-protein ligase Itchy homolog) inhibits OCLN [BioGRID, HPRD, SIGNOR; PMID 19478092, 11782481, 28542131]
7. CSNK2B (Casein kinase II subunit beta) acts on OCLN [HPRD, HPRD-phos, PhosphoSite, SIGNOR, iPTMnet, phosphoELM; PMID 12804768, 20166139]
8. OCLN (Occludin) acts on OCLN [CellChatDB, Cellinker, HPRD; PMID 32196115, 10026224]
9. PRKCA (Protein kinase C alpha type) activates OCLN [HPRD, NetworKIN, PhosphoPoint, PhosphoSite, SIGNOR, iPTMnet, phosphoELM; PMID 11502742, 17570479]
10. PRKCH (Protein kinase C eta type) acts on OCLN [DIP, Sparser, iPTMnet; PMID 19114660, 28600395]
11. PRKCH (PRKCH upstream open reading frame 2) acts on OCLN [DIP, Sparser, iPTMnet; PMID 19114660, 28600395]
12. ATM (Serine-protein kinase ATM) acts on OCLN [SPIKE; PMID 17525332]
13. CGN (Cingulin) acts on OCLN [CellTalkDB, Fantom5, STRING, iTALK; PMID 32196115]
14. CSNK2A2 (Casein kinase II subunit alpha') acts on OCLN [HPRD, PhosphoPoint, PhosphoSite, phosphoELM; PMID 12804768]
15. GRK6 (G protein-coupled receptor kinase 6) acts on OCLN [PhosphoSite; PMID 27185880]
16. PRKCE (Protein kinase C epsilon type) activates OCLN [HPRD, PhosphoSite, SIGNOR, iPTMnet, phosphoELM; PMID 21545357]
17. PRKCG (Protein kinase C gamma type) activates OCLN [HPRD, PhosphoPoint, PhosphoSite, SIGNOR, iPTMnet, phosphoELM; PMID 11502742]
18. PTPRJ (Receptor-type tyrosine-protein phosphatase eta) acts on OCLN [DEPOD; PMID 19332538]
19. TGFBR1 (TGF-beta receptor type-1) acts on OCLN [HPRD, PhosphoPoint; PMID 15761153]
20. YES1 (Tyrosine-protein kinase Yes) acts on OCLN [HPRD, PhosphoPoint; PMID 11950934]
21. Signalling regulators without a cited paper, each acts on OCLN: CAMK2B, CAMK2D, CAMK2G, GRK7, PLK3 [PhosphoSite]; PRKCD [HPRD, PhosphoSite, phosphoELM]; PRKCZ [PhosphoSite, iPTMnet]
22. Signalling regulators without a cited paper, each activates OCLN: NCOA1 [KEGG]
23. Signalling regulators without a cited paper, each inhibits OCLN: PPP2CA [KEGG]
24. CUX1 (Homeobox protein cut-like 1) represses transcription of OCLN [ExTRI, GEREDB, Pavlidis2021; PMID 19635798, 20224295]
25. CUX1 (Protein CASP) represses transcription of OCLN [ExTRI, GEREDB, Pavlidis2021; PMID 19635798, 20224295]
26. NR3C1 (Glucocorticoid receptor) induces transcription of OCLN [ExTRI, GEREDB, NTNU.Curated; PMID 18501346, 18782596]
27. HEY1 (Hairy/enhancer-of-split related with YRPW motif protein 1) induces transcription of OCLN [GEREDB, TRRUST, DoRothEA confidence D; PMID 17028039]
28. RUNX1 (Runt-related transcription factor 1) induces transcription of OCLN [Pavlidis2021; PMID 25452107]
29. SNAI2 (Zinc finger protein SNAI2) represses transcription of OCLN [ExTRI, NTNU.Curated; PMID 16924233]
30. SP3 (Transcription factor Sp3) induces transcription of OCLN [ExTRI, NTNU.Curated; PMID 19437620]
31. YY1 (Transcriptional repressor protein YY1) induces transcription of OCLN [ExTRI, NTNU.Curated; PMID 19437620]
32. hsa-miR-122* targets the mRNA of OCLN [miRTarBase; PMID 35754510]
33. hsa-miR-132 targets the mRNA of OCLN [miRTarBase; PMID 33563844]
34. hsa-miR-155-5p targets the mRNA of OCLN [miRTarBase; PMID 31852252]
35. hsa-miR-181a-5p targets the mRNA of OCLN [miRTarBase; PMID 33001231]
36. Small molecules without a cited paper, each acts on OCLN: 444795 [CancerDrugsDB]
37. Phosphorylation at Ser340 by PRKCA [HPRD, KEA, PhosphoSite, SIGNOR, phosphoELM; PMID 11502742, 17570479]; PRKCG [HPRD, KEA, PhosphoSite, SIGNOR, phosphoELM; PMID 11502742]; PRKCB [HPRD, KEA, PhosphoSite, SIGNOR, phosphoELM; PMID 11502742]; PRKCE [HPRD, PhosphoSite, phosphoELM]; PRKCD [HPRD, PhosphoSite, phosphoELM]
38. Phosphorylation at Tyr398 by SRC [PhosphoSite, REACH, Sparser; PMID 24349408, 25377781, 28619516]
39. Phosphorylation at Thr400 by CSNK2A1 [PhosphoSite]
40. Phosphorylation at Tyr402 by SRC [PhosphoSite, REACH, Sparser; PMID 24349408, 28619516]
41. Phosphorylation at Thr403 by PRKCE [PhosphoSite]; PRKCZ [PhosphoSite]
42. Phosphorylation at Thr404 by CSNK2B [HPRD, KEA, PhosphoSite, SIGNOR, phosphoELM; PMID 12804768]; PRKCE [HPRD, PhosphoSite, SIGNOR, phosphoELM; PMID 21545357]; CSNK2A1 [HPRD, KEA, PhosphoSite, phosphoELM; PMID 12804768]; CSNK2A2 [HPRD, KEA, PhosphoSite, phosphoELM; PMID 12804768]; PRKCZ [PhosphoSite]
43. Phosphorylation at Ser408 by CSNK2B [HPRD, KEA, PhosphoSite, SIGNOR, phosphoELM; PMID 12804768, 20166139]; CSNK2A1 [HPRD, KEA, PhosphoSite, phosphoELM; PMID 12804768]; CSNK2A2 [HPRD, KEA, PhosphoSite, phosphoELM; PMID 12804768]
44. Phosphorylation at Thr424 by PRKCE [SIGNOR; PMID 21545357]; PRKCZ [PhosphoSite]
45. Phosphorylation at Thr438 by PRKCE [SIGNOR; PMID 21545357]; PRKCZ [PhosphoSite]
46. Phosphorylation at Ser471 by CAMK2D [PhosphoSite]; GRK6 [PhosphoSite]; GRK7 [PhosphoSite]; CAMK2B [PhosphoSite]; CAMK2G [PhosphoSite]; PLK3 [PhosphoSite]
47. Phosphorylation at Ser490 by PRKCB [PhosphoSite, REACH, Sparser; PMID 22438576, 34200613]
48. Binding partners, no direction known: CSNK1A1 [HPRD, SPIKE; PMID 16616143]; GJB1 [HPRD, SPIKE; PMID 10581193, 16189514]; SMURF1 [ACSN, HPRD; PMID 15761148, 21572392, 22949611, 15761153]; SYNE4 [HINT, IntAct; PMID 33961781, 25416956]; TJP2 [HINT, HPRD; PMID 10026224, 10575001, 14512431, 23758859]

Intercellular roles and location: adhesion, cell adhesion, cell surface ligand, intracellular, ligand, plasma membrane, tight junction, transmembrane